Arbutin 6-phosphate
KEGG compound C06187
Also called: Arbutin-6P

[Properties]
- Formula: C12H17O10P
- Exact mass: 352.0559
- Mol weight: 352.23

[Reactions]
- Protein N(pi)-phospho-L-histidine + Arbutin <=> Protein histidine + Arbutin 6-phosphate (R05132, EC 2.7.1.-)
- Arbutin 6-phosphate + H2O <=> Hydroquinone + beta-D-Glucose 6-phosphate (R05133, EC 3.2.1.86)

[Pathways]
- Glycolysis / Gluconeogenesis (map00010)
- Phosphotransferase system (PTS) (map02060)

[Cross-references]
- PubChem: 8438
- ChEBI: 2807
- J-GLOBAL: J2.761.841C
